MNXR137312: 3-ketoacyl-CoA thiolase, peroxisomal

Reaction: acetyl-CoA (MNXM1104266) + tetradecanoyl-CoA (MNXM1104283) = 3-keto-C16-CoA (MNXM6820) + CoA (MNXM727276)
Not balanced or not checked.
Compounds:
- acetyl-CoA (MNXM1104266; chebi:57288), C23H34N7O17P3S, charge -4, SMILES CC(=O)SCCNC(=O)CCNC(=O)[C@H](O)C(C)(C)COP(=O)([O-])OP(=O)([O-])OC[C@H]1O[C@@H](N2C=NC3=C2N=CN=C3N)[C@H](O)[C@@H]1OP(=O)([O-])[O-]
- tetradecanoyl-CoA (MNXM1104283; chebi:57385), C35H58N7O17P3S, charge -4, SMILES CCCCCCCCCCCCCC(=O)SCCNC(=O)CCNC(=O)[C@H](O)C(C)(C)COP(=O)([O-])OP(=O)([O-])OC[C@H]1O[C@@H](N2C=NC3=C2N=CN=C3N)[C@H](O)[C@@H]1OP(=O)([O-])[O-]
- 3-keto-C16-CoA (MNXM6820; seedM:cpd16782)
- CoA (MNXM727276; chebi:57287), C21H32N7O16P3S, charge -4, SMILES CC(C)(COP(=O)([O-])OP(=O)([O-])OC[C@H]1O[C@@H](N2C=NC3=C2N=CN=C3N)[C@H](O)[C@@H]1OP(=O)([O-])[O-])[C@@H](O)C(=O)NCCC(=O)NCCS

The same reaction in each source database:
- ModelSEED rxn13051 (3-ketoacyl-CoA thiolase, peroxisomal; 3-ketoacyl-CoA thiolase; POT1_2): CoA + 3-keto-C16-CoA = Acetyl-CoA + Myristoyl-CoA
